Pathway figure: PI3K/AKT signaling pathway is a key regulator of primordial follicle activation
Paper: Ovarian Mechanobiology: Understanding the Interplay Between Mechanics and Follicular Development. Haiyang Wang, et al. Cells. 2025 Mar;14(5). PMC11898978, F1
Automatic matches of the figure's words to Homo sapiens gene names (unchecked): KIT, MTOR, PDK1, PTEN, TSC1, TSC2, RPS6

Caption: The PI3K/AKT signaling pathway is a key regulator of primordial follicle activation. Granulosa cell-induced activation of the mammalian target of the rapamycin (mTOR) pathway stimulates the secretion of Kit ligand, which binds to its c-KIT receptor on oocytes, initiating the phosphoinositide 3-kinase (PI3K) cascade. PI3K catalyzes the conversion of phosphatidylinositol-4,5-bisphosphate (PIP2) into phosphatidylinositol-3,4,5-triphosphate (PIP3), recruiting phosphoinositide-dependent kinase 1 (PDK1) to phosphorylate and activate AKT. Activated AKT translocates to the nucleus, where it phosphorylates and inhibits the transcription factor FOXO3, leading to its nuclear export and suppression of its dormancy-maintaining functions, thereby promoting primordial follicle activation. AKT also phosphorylates tuberous sclerosis complex 1/2 (TSC1/2), further activating mTOR complex 1 (mTORC1). mTORC1, in turn, regulates downstream effectors such as S6 kinase (S6K), ribosomal protein S6 (rpS6), and eukaryotic translation initiation factor 4E-binding protein (4EBP), promoting protein synthesis, granulosa cell proliferation, and overall follicular development. Created with BioRender.com
